ganglioside GA2 (d18:1(4E)/18:0) (cpd41017) in ModelSEED biochemistry

formula C56H104N2O18, charge 0; SMILES CCCCCCCCCCCCC/C=C/[C@@H](O)[C@H](CO[C@@H]1O[C@H](CO)[C@@H](O[C@@H]2O[C@H](CO)[C@H](O[C@@H]3O[C@H](CO)[C@H](O)[C@H](O)[C@H]3NC(C)=O)[C@H](O)[C@H]2O)[C@H](O)[C@H]1O)NC(=O)CCCCCCCCCCCCCCCCC; InChIKey FOCMISOLVPZNSV-CYSIEEFGSA-N

Synonyms: Ganglioside GA2 (d18:1/18:0); N-[(2S,3R,4E)-1-{[2-acetamido-2-deoxy-beta-D-galactopyranosyl-(1->4)-beta-D-galactopyranosyl-(1->4)-beta-D-glucopyranosyl]oxy}-3-hydroxyoctadec-4-en-2-yl]octadecanamide; asialo-GM2 ganglioside

ChEBI 78486

Formed in:
- H2O + ganglioside GM2 (d18:1(4E)/18:0) => Neu5Ac + ganglioside GA2 (d18:1(4E)/18:0) (rxn52530)
Consumed in:
- CMP-N-acetylneuraminate + ganglioside GA2 (d18:1(4E)/18:0) <=> CMP + H+ + ganglioside GM2 (d18:1(4E)/18:0) (rxn51439)